Reaction: S-(Gluthathionyl)-bimane + [Glu(-Cys)]n-Gly = S-Bimane-[Glu(-Cys)]n+1-Gly + glycine
Not balanced or not checked.

The same reaction in each source database:
- SABIO-RK: [Glu(-Cys)]n-Gly + S-(Gluthathionyl)-bimane = Glycine + S-Bimane-[Glu(-Cys)]n+1-Gly

Names: glutathione gamma-glutamylcysteinyltransferase
EC numbers: 2.3.2.15 (glutathione gamma-glutamylcysteinyltransferase)
Source identifiers: SABIO-RK 13578
MetaNetX MNXR132149
